(3R)-7-carboxy-3-hydroxy-4-methyl-5-oxoheptanoyl-CoA (cpd31667) in ModelSEED biochemistry

formula C30H43N7O21P3S, charge -5, mass 962.685; SMILES CC(C(=O)CCC(=O)[O-])[C@H](O)CC(=O)SCCNC(=O)CCNC(=O)[C@H](O)C(C)(C)COP(=O)([O-])OP(=O)([O-])OC[C@H]1O[C@@H](n2cnc3c(N)ncnc32)[C@H](O)[C@@H]1OP(=O)([O-])[O-]; InChIKey CPEILUREEUDSOR-AUUABZJMSA-I

MetaCyc CPD-21418

Formed in:
- H2O + (2E)-7-carboxy-4-methyl-5-oxohept-2-enoyl-CoA <=> (3R)-7-carboxy-3-hydroxy-4-methyl-5-oxoheptanoyl-CoA (rxn40921)
Consumed in:
- NAD + (3R)-7-carboxy-3-hydroxy-4-methyl-5-oxoheptanoyl-CoA <=> NADH + H+ + 7-carboxy-4-methyl-3,5-dioxoheptanoyl-CoA (rxn42676)